Organism: Klebsiella variicola (strain 342) (Klebsiella pneumoniae)

Member: L-rhamnose mutarotase, gene rhaM (KPK_5476), UniProt B5XZ60, EC 5.1.3.32
  alpha-L-rhamnose = beta-L-rhamnose [RHEA:25584]
  Location: Cytoplasm
  Function: Involved in the anomeric conversion of L-rhamnose.
  Evidence for the pathway: by sequence model

Pathway: L-rhamnose metabolism (carbohydrate metabolism) in Klebsiella variicola (strain 342) (Klebsiella pneumoniae).
